A human disease entry

Genes
  (DFNB1A) GJB2 (gap junction protein beta 2)
  (DFNB1A) GJB3 (gap junction protein beta 3)
  (DFNB1B) GJB6 (gap junction protein beta 6)
  (DFNB2) MYO7A (myosin VIIA)
  (DFNB3) MYO15A (myosin XVA)
  (DFNB4) SLC26A4 (solute carrier family 26 member 4)
  (DFNB4) FOXI1 (forkhead box I1)
  (DFNB4) KCNJ10 (potassium inwardly rectifying channel subfamily J member 10)
  (DFNB6) TMIE (transmembrane inner ear)
  (DFNB7/11) TMC1 (transmembrane channel like 1)
  (DFNB8/10) TMPRSS3 (transmembrane serine protease 3)
  (DFNB9) OTOF (otoferlin)
  (DFNB12) CDH23 (cadherin related 23)
  (DFNB12) ATP2B2 (ATPase plasma membrane Ca2+ transporting 2)
  (DFNB15) GIPC3 (GIPC PDZ domain containing family member 3)
  (DFNB16) STRC (stereocilin)
  (DFNB18A) USH1C (USH1 protein network component harmonin)
  (DFNB18B) OTOG (otogelin)
  (DFNB21) TECTA (tectorin alpha)
  (DFNB22) OTOA (otoancorin)
  (DFNB23) PCDH15 (protocadherin related 15)
  (DFNB24) RDX (radixin)
  (DFNB25) GRXCR1 (glutaredoxin and cysteine rich domain containing 1)
  (DFNB26) GAB1 (GRB2 associated binding protein 1)
  (DFNB26) METTL13 (methyltransferase 13, eEF1A N-terminus and K55)
  (DFNB28) TRIOBP (TRIO and F-actin binding protein)
  (DFNB29) CLDN14 (claudin 14)
  (DFNB30) MYO3A (myosin IIIA)
  (DFNB31) WHRN (whirlin)
  (DFNB32) CDC14A (cell division cycle 14A)
  (DFNB35) ESRRB (estrogen related receptor beta)
  (DFNB36) ESPN (espin)
  (DFNB37) MYO6 (myosin VI)
  (DFNB39) HGF (hepatocyte growth factor)
  (DFNB42) ILDR1 (immunoglobulin like domain containing receptor 1)
  (DFNB44) ADCY1 (adenylate cyclase 1)
  (DFNB48) CIB2 (calcium and integrin binding family member 2)
  (DFNB49) MARVELD2 (MARVEL domain containing 2)
  (DFNB53) COL11A2 (collagen type XI alpha 2 chain)
  (DFNB57) PDZD7 (PDZ domain containing 7)
  (DFNB59) PJVK (pejvakin)
  (DFNB61) SLC26A5 (solute carrier family 26 member 5)
  (DFNB63) LRTOMT (leucine rich transmembrane and O-methyltransferase domain containing)
  (DFNB66) DCDC2 (doublecortin domain containing 2)
  (DFNB67) LHFPL5 (LHFPL tetraspan subfamily member 5)
  (DFNB68) S1PR2 (sphingosine-1-phosphate receptor 2)
  (DFNB70) PNPT1 (polyribonucleotide nucleotidyltransferase 1)
  (DFNB74) MSRB3 (methionine sulfoxide reductase B3)
  (DFNB76) SYNE4 (spectrin repeat containing nuclear envelope family member 4)
  (DFNB77) LOXHD1 (lipoxygenase homology PLAT domains 1)
  (DFNB79) TPRN (taperin)
  (DFNB82) GPSM2 (G protein signaling modulator 2)
  (DFNB84A) PTPRQ (protein tyrosine phosphatase receptor type Q)
  (DFNB84B) OTOGL (otogelin like)
  (DFNB86) TBC1D24 (TBC1 domain family member 24)
  (DFNB88) ELMOD3 (ELMO domain containing 3)
  (DFNB89) KARS1 (lysyl-tRNA synthetase 1)
  (DFNB91) SERPINB6 (serpin family B member 6)
  (DFNB93) CABP2 (calcium binding protein 2)
  (DFNB94) NARS2 (asparaginyl-tRNA synthetase 2, mitochondrial)
  (DFNB97) MET (MET proto-oncogene, receptor tyrosine kinase)
  (DFNB98) TSPEAR (thrombospondin type laminin G domain and EAR repeats)
  (DFNB99) TMEM132E (transmembrane protein 132E)
  (DFNB100) PPIP5K2 (diphosphoinositol pentakisphosphate kinase 2)
  (DFNB101) GRXCR2 (glutaredoxin and cysteine rich domain containing 2)
  (DFNB102) EPS8 (EGFR pathway substrate 8, signaling adaptor)
  (DFNB103) CLIC5 (chloride intracellular channel 5)
  (DFNB104) RIPOR2 (RHO family interacting cell polarization regulator 2)
  (DFNB106) EPS8L2 (EPS8 signaling adaptor L2)
  (DFNB107) WBP2 (WW domain binding protein 2)
  (DFNB108) ROR1 (receptor tyrosine kinase like orphan receptor 1)
  (DFNB109) ESRP1 (epithelial splicing regulatory protein 1)
  (DFNB110) COCH (cochlin)
  (DFNB111) MPZL2 (myelin protein zero like 2)
  (DFNB112) BDP1 (BDP1 general transcription factor IIIB subunit)
  (DFNB113) CEACAM16 (CEA cell adhesion molecule 16, tectorial membrane component)
  (DFNB114) GRAP (GRB2 related adaptor protein)
  (DFNB115) SPNS2 (SPNS lysolipid transporter 2, sphingosine-1-phosphate)
  (DFNB116) CLDN9 (claudin 9)
  (DFNB117) CLRN2 (clarin 2)
  (DFNB119) SPATA5L1 (AAA ATPase AFG2B)
  (DFNB120) MINAR2 (membrane integral NOTCH2 associated receptor 2)
  (DFNB121) GPR156 (G protein-coupled receptor 156)
  (DFNB122) TMTC4 (transmembrane O-mannosyltransferase targeting cadherins 4)
  (DFNB123) STX4 (syntaxin 4)
  (DFNB124) PKHD1L1 (PKHD1 like 1)
  (DFNB125) GAS2 (growth arrest specific 2)

Pathways
  Calcium signaling pathway (hsa04020)
  Cytoskeleton in muscle cells (hsa04820)
  Tyrosine metabolism (hsa00350)
  Dopaminergic synapse (hsa04728)
  IGSF CAM signaling (hsa04517)
  Cadherin signaling (hsa04519)

Networks
  Calcium signaling (nt06528)
  Cytoskeleton in muscle cells (nt06539)
  Cytoskeleton in neurons (nt06541)
  Neuroactive ligand signaling (nt06544)
  IgSF CAM signaling (nt06546)
  Cadherin signaling (nt06549)

The disease described above: Deafness, autosomal recessive
KEGG disease H00605
Category: Nervous system disease

Hereditary deafness is divided into syndromic forms (in which hearing loss is associated with a variety of other anomalies) and non-syndromic forms. Non-syndromic forms are responsible for 70% of the cases of hereditary etiology and syndromic cases represent 30% of them. Among the forms of heritage, autosomal-recessive inheritance is the most frequent one (75%-85%), followed by autosomal- dominant inheritance (12-13%) and X-linked or mitochondrial, with 2-3% of the cases of non-syndromic hearing loss. The autosomal-recessive forms of deafness are generally the most severe and are almost exclusively caused by cochlear defects (sensorineural deafness), in contrast to the syndromic forms of deafness, where the hearing loss in most cases is conductive (external and/or middle ear developmental defects) or mixed.

Subgroups
  Autosomal recessive deafness with enlarged vestibular aqueduct (DFNB4)

Classification
  Human diseases in ICD-11 classification > 10 Diseases of the ear or mastoid process > Disorders with hearing impairment > AB50  Congenital hearing impairment
  Pathway-based classification of diseases > Signal transduction > nt06528  Calcium signaling
  Pathway-based classification of diseases > Signal transduction > nt06544  Neuroactive ligand signaling
  Pathway-based classification of diseases > Cellular processes > nt06546  IgSF CAM signaling
  Pathway-based classification of diseases > Cellular processes > nt06549  Cadherin signaling
  Pathway-based classification of diseases > Cellular processes > nt06539  Cytoskeleton in muscle cells
  Pathway-based classification of diseases > Cellular processes > nt06541  Cytoskeleton in neurons

Cross-references
  ICD-11: AB50
  MeSH: C567134 C567213 C564007 C563961 C566366 C563444 C563418 C563417 C563396 C565341 C563417 C563327 C566410 C566344 C566611 C566339 C566418 C566580 C565828 C566353 C564633 C563705 C567027 C565329 C565287
  OMIM: 220290 612645 600060 600316 600791 600971 600974 601072 601071 605316 601386 601869 603720 602092 614945 603629 607039 609533 611022 613285 605428 609823 614035 607101 607084 608653 608565 609006 607821 608265 609646 610154 609439 610153 609706 618003 610220 613865 611451 610212 610265 610419 613718 615540 613079 613307 604213 613391 614944 614617 615429 613916 613453 614899 618434 616705 614861 618481 618422 615837 615974 616042 616515 617637 617639 617654 618013 618094 618145 618257 618410 618456 618457 619093 619174 605429 614934 619615 620238 620551 620714 620745 620794 620877

References
  Petersen MB and Willems PJ. Non-syndromic, autosomal-recessive deafness. Clin Genet 69:371-92 (2006) doi:10.1111/j.1399-0004.2006.00613.x
  Piatto VB et al. Molecular genetics of non-syndromic deafness. Braz J Otorhinolaryngol 71:216-23 (2005) doi:10.1590/S0034-72992005000200016
  Bitner-Glindzicz M. Hereditary deafness and phenotyping in humans. Br Med Bull 63:73-94 (2002) doi:10.1093/bmb/63.1.73
  Shen J et al. Consensus interpretation of the p.Met34Thr and p.Val37Ile variants in GJB2 by the ClinGen Hearing Loss Expert Panel. Genet Med 21:2442-2452 (2019) PMID:31160754 [DFNB1A]
  Liu XZ et al. Mutations in connexin31 underlie recessive as well as dominant non-syndromic hearing loss. Hum Mol Genet 9:63-7 (2000) PMID:10587579 [DFNB1A]
  del Castillo I et al. A deletion involving the connexin 30 gene in nonsyndromic hearing impairment. N Engl J Med 346:243-9 (2002) PMID:11807148 [DFNB1B]
  Liu XZ et al. Mutations in the myosin VIIA gene cause non-syndromic recessive deafness. Nat Genet 16:188-90 (1997) PMID:9171832 [DFNB2]
  Liburd N et al. Novel mutations of MYO15A associated with profound deafness in consanguineous families and moderately severe hearing loss in a patient with Smith-Magenis syndrome. Hum Genet 109:535-41 (2001) PMID:11735029 [DFNB3]
  Li XC et al. A mutation in PDS causes non-syndromic recessive deafness. Nat Genet 18:215-7 (1998) PMID:9500541 [DFNB4]
  Yang T et al. Transcriptional control of SLC26A4 is involved in Pendred syndrome and nonsyndromic enlargement of vestibular aqueduct (DFNB4). Am J Hum Genet 80:1055-63 (2007) PMID:17503324 [DFNB4]
  Yang T et al. Mutations of KCNJ10 together with mutations of SLC26A4 cause digenic nonsyndromic hearing loss associated with enlarged vestibular aqueduct syndrome. Am J Hum Genet 84:651-7 (2009) PMID:19426954 [DFNB4]
  Naz S et al. Mutations in a novel gene, TMIE, are associated with hearing loss linked to the DFNB6 locus. Am J Hum Genet 71:632-6 (2002) PMID:12145746 [DFNB6]
  Kurima K et al. Dominant and recessive deafness caused by mutations of a novel gene, TMC1, required for cochlear hair-cell function. Nat Genet 30:277-84 (2002) PMID:11850618 [DFNB7_11]
  Scott HS et al. Insertion of beta-satellite repeats identifies a transmembrane protease causing both congenital and childhood onset autosomal recessive deafness. Nat Genet 27:59-63 (2001) PMID:11137999 [DFNB8_10]
  Yasunaga S et al. A mutation in OTOF, encoding otoferlin, a FER-1-like protein, causes DFNB9, a nonsyndromic form of deafness. Nat Genet 21:363-9 (1999) PMID:10192385 [DFNB9]
  Bork JM et al. Usher syndrome 1D and nonsyndromic autosomal recessive deafness DFNB12 are caused by allelic mutations of the novel cadherin-like gene CDH23. Am J Hum Genet 68:26-37 (2001) PMID:11090341 [DFNB12]
  Schultz JM et al. Modification of human hearing loss by plasma-membrane calcium pump PMCA2. N Engl J Med 352:1557-64 (2005) PMID:15829536 [DFNB12]
  Charizopoulou N et al. Gipc3 mutations associated with audiogenic seizures and sensorineural hearing loss in mouse and human. Nat Commun 2:201 (2011) PMID:21326233 [DFNB15]
  Verpy E et al. Mutations in a new gene encoding a protein of the hair bundle cause non-syndromic deafness at the DFNB16 locus. Nat Genet 29:345-9 (2001) PMID:11687802 [DFNB16]
  Ouyang XM et al. Mutations in the alternatively spliced exons of USH1C cause non-syndromic recessive deafness. Hum Genet 111:26-30 (2002) PMID:12136232 [DFNB18A]
  Schraders M et al. Mutations of the gene encoding otogelin are a cause of autosomal-recessive nonsyndromic moderate hearing impairment. Am J Hum Genet 91:883-9 (2012) PMID:23122587 [DFNB18B]
  Mustapha M et al. An alpha-tectorin gene defect causes a newly identified autosomal recessive form of sensorineural pre-lingual non-syndromic deafness, DFNB21. Hum Mol Genet 8:409-12 (1999) PMID:9949200 [DFNB21]
  Zwaenepoel I et al. Otoancorin, an inner ear protein restricted to the interface between the apical surface of sensory epithelia and their overlying acellular gels, is defective in  autosomal recessive deafness DFNB22. Proc Natl Acad Sci U S A 99:6240-5 (2002) PMID:11972037 [DFNB22]
  Ahmed ZM et al. PCDH15 is expressed in the neurosensory epithelium of the eye and ear and mutant alleles are responsible for both USH1F and DFNB23. Hum Mol Genet 12:3215-23 (2003) PMID:14570705 [DFNB23]
  Khan SY et al. Mutations of the RDX gene cause nonsyndromic hearing loss at the DFNB24 locus. Hum Mutat 28:417-23 (2007) PMID:17226784 [DFNB24]
  Schraders M et al. Homozygosity mapping reveals mutations of GRXCR1 as a cause of autosomal-recessive nonsyndromic hearing impairment. Am J Hum Genet 86:138-47 (2010) PMID:20137778 [DFNB25]
  Yousaf R et al. Modifier variant of METTL13 suppresses human GAB1-associated profound deafness. J Clin Invest 128:1509-1522 (2018) PMID:29408807 [DFNB26]
  Riazuddin S et al. Dominant modifier DFNM1 suppresses recessive deafness DFNB26. Nat Genet 26:431-4 (2000) PMID:11101839 [DFNB26]
  Riazuddin S et al. Mutations in TRIOBP, which encodes a putative cytoskeletal-organizing protein, are associated with nonsyndromic recessive deafness. Am J Hum Genet 78:137-43 (2006) PMID:16385457 [DFNB28]
  Wilcox ER et al. Mutations in the gene encoding tight junction claudin-14 cause autosomal recessive deafness DFNB29. Cell 104:165-72 (2001) PMID:11163249 [DFNB29]
  Walsh T et al. From flies' eyes to our ears: mutations in a human class III myosin cause progressive nonsyndromic hearing loss DFNB30. Proc Natl Acad Sci U S A 99:7518-23 (2002) PMID:12032315 [DFNB30]
  Mustapha M et al. DFNB31, a recessive form of sensorineural hearing loss, maps to chromosome 9q32-34. Eur J Hum Genet 10:210-2 (2002) PMID:11973626 [DFNB31]
  Delmaghani S et al. Mutations in CDC14A, Encoding a Protein Phosphatase Involved in Hair Cell Ciliogenesis, Cause Autosomal-Recessive Severe to Profound Deafness. Am J Hum Genet 98:1266-1270 (2016) PMID:27259055 [DFNB32]
  Collin RW et al. Mutations of ESRRB encoding estrogen-related receptor beta cause autosomal-recessive nonsyndromic hearing impairment DFNB35. Am J Hum Genet 82:125-38 (2008) PMID:18179891 [DFNB35]
  Naz S et al. Mutations of ESPN cause autosomal recessive deafness and vestibular dysfunction. J Med Genet 41:591-5 (2004) PMID:15286153 [DFNB36]
  Ahmed ZM et al. Mutations of MYO6 are associated with recessive deafness, DFNB37. Am J Hum Genet 72:1315-22 (2003) PMID:12687499 [DFNB37]
  Schultz JM et al. Noncoding mutations of HGF are associated with nonsyndromic hearing loss, DFNB39. Am J Hum Genet 85:25-39 (2009) PMID:19576567 [DFNB39]
  Borck G et al. Loss-of-function mutations of ILDR1 cause autosomal-recessive hearing impairment DFNB42. Am J Hum Genet 88:127-37 (2011) PMID:21255762 [DFNB42]
  Santos-Cortez RL et al. Adenylate cyclase 1 (ADCY1) mutations cause recessive hearing impairment in humans and defects in hair cell function and hearing in zebrafish. Hum Mol Genet 23:3289-98 (2014) PMID:24482543 [DFNB44]
  Riazuddin S et al. Alterations of the CIB2 calcium- and integrin-binding protein cause Usher syndrome type 1J and nonsyndromic deafness DFNB48. Nat Genet 44:1265-71 (2012) PMID:23023331 [DFNB48]
  Riazuddin S et al. Tricellulin is a tight-junction protein necessary for hearing. Am J Hum Genet 79:1040-51 (2006) PMID:17186462 [DFNB49]
  Chen W et al. Mutation of COL11A2 causes autosomal recessive non-syndromic hearing loss at the DFNB53 locus. J Med Genet 42:e61 (2005) PMID:16033917 [DFNB53]
  Booth KT et al. PDZD7 and hearing loss: More than just a modifier. Am J Med Genet A 167A:2957-65 (2015) PMID:26416264 [DFNB57]
  Delmaghani S et al. Mutations in the gene encoding pejvakin, a newly identified protein of the afferent auditory pathway, cause DFNB59 auditory neuropathy. Nat Genet 38:770-8 (2006) PMID:16804542 [DFNB59]
  Mutai H et al. Diverse spectrum of rare deafness genes underlies early-childhood hearing loss in Japanese patients: a cross-sectional, multi-center next-generation sequencing study. Orphanet J Rare Dis 8:172 (2013) PMID:24164807 [DFNB61]
  Ahmed ZM et al. Mutations of LRTOMT, a fusion gene with alternative reading frames, cause nonsyndromic deafness in humans. Nat Genet 40:1335-40 (2008) PMID:18953341 [DFNB63]
  Grati M et al. A missense mutation in DCDC2 causes human recessive deafness DFNB66, likely by interfering with sensory hair cell and supporting cell cilia length regulation. Hum Mol Genet 24:2482-91 (2015) PMID:25601850 [DFNB66]
  Kalay E et al. Mutations in the lipoma HMGIC fusion partner-like 5 (LHFPL5) gene cause autosomal recessive nonsyndromic hearing loss. Hum Mutat 27:633-9 (2006) PMID:16752389 [DFNB67]
  Santos-Cortez RL et al. Autosomal-Recessive Hearing Impairment Due to Rare Missense Variants within S1PR2. Am J Hum Genet 98:331-8 (2016) PMID:26805784 [DFNB68]
  von Ameln S et al. A mutation in PNPT1, encoding mitochondrial-RNA-import protein PNPase, causes hereditary hearing loss. Am J Hum Genet 91:919-27 (2012) PMID:23084290 [DFNB70]
  Ahmed ZM et al. Functional null mutations of MSRB3 encoding methionine sulfoxide reductase are associated with human deafness DFNB74. Am J Hum Genet 88:19-29 (2011) PMID:21185009 [DFNB74]
  Horn HF et al. The LINC complex is essential for hearing. J Clin Invest 123:740-50 (2013) PMID:23348741 [DFNB76]
  Grillet N et al. Mutations in LOXHD1, an evolutionarily conserved stereociliary protein, disrupt hair cell function in mice and cause progressive hearing loss in humans. Am J Hum Genet 85:328-37 (2009) PMID:19732867 [DFNB77]
  Li Y et al. Mutations in TPRN cause a progressive form of autosomal-recessive nonsyndromic hearing loss. Am J Hum Genet 86:479-84 (2010) PMID:20170898 [DFNB79]
  Walsh T et al. Whole exome sequencing and homozygosity mapping identify mutation in the cell polarity protein GPSM2 as the cause of nonsyndromic hearing loss DFNB82. Am J Hum Genet 87:90-4 (2010) PMID:20602914 [DFNB82]
  Schraders M et al. Mutations in PTPRQ are a cause of autosomal-recessive nonsyndromic hearing impairment DFNB84 and associated with vestibular dysfunction. Am J Hum Genet 86:604-10 (2010) PMID:20346435 [DFNB84A]
  Yariz KO et al. Mutations in OTOGL, encoding the inner ear protein otogelin-like, cause moderate sensorineural hearing loss. Am J Hum Genet 91:872-82 (2012) PMID:23122586 [DFNB84B]
  Rehman AU et al. Mutations in TBC1D24, a gene associated with epilepsy, also cause nonsyndromic deafness DFNB86. Am J Hum Genet 94:144-52 (2014) PMID:24387994 [DFNB86]
  Jaworek TJ et al. An alteration in ELMOD3, an Arl2 GTPase-activating protein, is associated with hearing impairment in humans. PLoS Genet 9:e1003774 (2013) PMID:24039609 [DFNB88]
  Santos-Cortez RL et al. Mutations in KARS, encoding lysyl-tRNA synthetase, cause autosomal-recessive nonsyndromic hearing impairment DFNB89. Am J Hum Genet 93:132-40 (2013) PMID:23768514 [DFNB89]
  Sirmaci A et al. A truncating mutation in SERPINB6 is associated with autosomal-recessive nonsyndromic sensorineural hearing loss. Am J Hum Genet 86:797-804 (2010) PMID:20451170 [DFNB91]
  Schrauwen I et al. A mutation in CABP2, expressed in cochlear hair cells, causes autosomal-recessive hearing impairment. Am J Hum Genet 91:636-45 (2012) PMID:22981119 [DFNB93]
  Simon M et al. Mutations of human NARS2, encoding the mitochondrial asparaginyl-tRNA synthetase, cause nonsyndromic deafness and Leigh syndrome. PLoS Genet 11:e1005097 (2015) PMID:25807530 [DFNB94]
  Mujtaba G et al. A mutation of MET, encoding hepatocyte growth factor receptor, is associated with human DFNB97 hearing loss. J Med Genet 52:548-52 (2015) PMID:25941349 [DFNB97]
  Delmaghani S et al. Defect in the gene encoding the EAR/EPTP domain-containing protein TSPEAR causes DFNB98 profound deafness. Hum Mol Genet 21:3835-44 (2012) PMID:22678063 [DFNB98]
  Li J et al. Whole-exome sequencing identifies a variant in TMEM132E causing autosomal-recessive nonsyndromic hearing loss DFNB99. Hum Mutat 36:98-105 (2015) PMID:25331638 [DFNB99]
  Yousaf R et al. Mutations in Diphosphoinositol-Pentakisphosphate Kinase PPIP5K2 are associated with hearing loss in human and mouse. PLoS Genet 14:e1007297 (2018) PMID:29590114 [DFNB100]
  Imtiaz A et al. A frameshift mutation in GRXCR2 causes recessively inherited hearing loss. Hum Mutat 35:618-24 (2014) PMID:24619944 [DFNB101]
  Behlouli A et al. EPS8, encoding an actin-binding protein of cochlear hair cell stereocilia, is a new causal gene for autosomal recessive profound deafness. Orphanet J Rare Dis 9:55 (2014) PMID:24741995 [DFNB102]
  Gagnon LH et al. The chloride intracellular channel protein CLIC5 is expressed at high levels in hair cell stereocilia and is essential for normal inner ear function. J Neurosci 26:10188-98 (2006) PMID:17021174 [DFNB103]
  Diaz-Horta O et al. FAM65B is a membrane-associated protein of hair cell stereocilia required for hearing. Proc Natl Acad Sci U S A 111:9864-8 (2014) PMID:24958875 [DFNB104]
  Dahmani M et al. EPS8L2 is a new causal gene for childhood onset autosomal recessive progressive hearing loss. Orphanet J Rare Dis 10:96 (2015) PMID:26282398 [DFNB106]
  Buniello A et al. Wbp2 is required for normal glutamatergic synapses in the cochlea and is crucial for hearing. EMBO Mol Med 8:191-207 (2016) PMID:26881968 [DFNB107]
  Diaz-Horta O et al. ROR1 is essential for proper innervation of auditory hair cells and hearing in humans and mice. Proc Natl Acad Sci U S A 113:5993-8 (2016) PMID:27162350 [DFNB108]
  Rohacek AM et al. ESRP1 Mutations Cause Hearing Loss due to Defects in Alternative Splicing that Disrupt Cochlear Development. Dev Cell 43:318-331.e5 (2017) PMID:29107558 [DFNB109]
  JanssensdeVarebeke SPF et al. Bi-allelic inactivating variants in the COCH gene cause autosomal recessive prelingual hearing impairment. Eur J Hum Genet 26:587-591 (2018) PMID:29449721 [DFNB110]
  Wesdorp M et al. MPZL2, Encoding the Epithelial Junctional Protein Myelin Protein Zero-like 2, Is Essential for Hearing in Man and Mouse. Am J Hum Genet 103:74-88 (2018) PMID:29961571 [DFNB111]
  Girotto G et al. Linkage study and exome sequencing identify a BDP1 mutation associated with hereditary hearing loss. PLoS One 8:e80323 (2013) PMID:24312468 [DFNB112]
  Booth KT et al. Old gene, new phenotype: splice-altering variants in CEACAM16 cause recessive non-syndromic hearing impairment. J Med Genet 55:555-560 (2018) PMID:29703829 [DFNB113]
  Li C et al. Dysfunction of GRAP, encoding the GRB2-related adaptor protein, is linked to sensorineural hearing loss. Proc Natl Acad Sci U S A 116:1347-1352 (2019) PMID:30610177 [DFNB114]
  Ingham NJ et al. Mouse screen reveals multiple new genes underlying mouse and human hearing loss. PLoS Biol 17:e3000194 (2019) PMID:30973865 [DFNB115]
  Sineni CJ et al. A truncating CLDN9 variant is associated with autosomal recessive nonsyndromic hearing loss. Hum Genet 138:1071-1075 (2019) PMID:31175426 [DFNB116]
  Vona B et al. A biallelic variant in CLRN2 causes non-syndromic hearing loss in humans. Hum Genet 140:915-931 (2021) PMID:33496845 [DFNB117]
  Richard EM et al. Bi-allelic variants in SPATA5L1 lead to intellectual disability, spastic-dystonic cerebral palsy, epilepsy, and hearing loss. Am J Hum Genet 108:2006-2016 (2021) PMID:34626583 [DFNB119]
  Bademci G et al. Mutations in MINAR2 encoding membrane integral NOTCH2-associated receptor 2 cause deafness in humans and mice. Proc Natl Acad Sci U S A 119:e2204084119 (2022) PMID:35727972 [DFNB120]
  Ramzan M et al. Novel GPR156 variants confirm its role in moderate sensorineural hearing loss. Sci Rep 13:17010 (2023) PMID:37814107 [DFNB121]
  Li J et al. TMTC4 is a hair cell-specific human deafness gene. JCI Insight 8:172665 (2023) PMID:37943620 [DFNB122]
  Schrauwen I et al. Syntaxin 4 is essential for hearing in human and zebrafish. Hum Mol Genet 32:1184-1192 (2023) PMID:36355422 [DFNB123]
  Redfield SE et al. PKHD1L1, a gene involved in the stereocilia coat, causes autosomal recessive nonsyndromic hearing loss. Hum Genet 143:311-329 (2024) PMID:38459354 [DFNB124]
  Chen T et al. Cochlear supporting cells require GAS2 for cytoskeletal architecture and hearing. Dev Cell 56:1526-1540.e7 (2021) PMID:33964205 [DFNB125]
